MIR4301 (Homo sapiens): relations recorded in Comparative Toxicogenomics Database

MIR4301 is affected by hydrogen peroxide [PMID 26339600]; progesterone [PMID 30328349]; sodium arsenite [PMID 29207610].